MNXR195954: Tcm F1 monooxygenase

Reaction: Aklanonic acid + H2O = 12-Deoxyaklanonic acid + O2
Mass and charge balanced.
Compounds:
- Aklanonic acid (MNXM1370807; seedM:cpd09173), C21H14O8, charge -2, SMILES CCC(=O)C=C([O-])C1=C(CC(=O)[O-])C=C2C(=O)C3=CC=CC(O)=C3C(=O)C2=C1O
- H2O (WATER; mnx:WATER), H2O, charge 0, SMILES [H]O[H]
- 12-Deoxyaklanonic acid (MNXM1372265; seedM:cpd09172), C21H16O7, charge -2, SMILES CCC(=O)C=C([O-])C1=C(CC(=O)[O-])C=C2CC3=CC=CC(O)=C3C(=O)C2=C1O
- O2 (MNXM735438; chebi:15379), O2, charge 0, SMILES O=O

The same reaction in each source database:
- ModelSEED rxn39748 (Tcm F1 monooxygenase): O2 + 12-Deoxyaklanonic acid = H2O + Aklanonic acid
